OR8H1 (olfactory receptor, family 8, subfamily H, member 1)
Signalling relations curated in SPIKE. Organism: Homo sapiens.

Member of: Olfactory receptors-F8 (family)